COQ6 (SGD:S000003487)
GO-CAM causal activity model. Organism: Saccharomyces cerevisiae S288C.

Annotated activities:
- COQ6 has 2-octaprenyl-6-methoxyphenol hydroxylase activity [sequence alignment: PMID 12721307]
- COQ6 acts in ubiquinone biosynthetic process [mutant phenotype: PMID 21944752]
- COQ6 has oxidoreductase activity, acting on paired donors, with incorporation or reduction of molecular oxygen, reduced flavin or flavoprotein as one donor, and incorporation of one atom of oxygen [mutant phenotype: PMID 21944752]
Other statements:
- COQ6 (located in mitochondrial inner membrane) [direct assay: PMID 12721307]
- COQ6 (located in mitochondrion) [high throughput direct assay: PMID 24769239]